Organism: Streptomyces coelicolor (strain ATCC BAA-471 / A3(2) / M145)

Sub-pathway: all-trans-phytoene from geranylgeranyl diphosphate
Step 1 of 1: Bifunctional protein CrtB/UppS, gene crtB/uppS3 (SCP1.212), UniProt Q9ACU1, EC 2.5.1.32, 2.5.1.-
  2 (2E,6E,10E)-geranylgeranyl diphosphate => 15-cis-phytoene + 2 diphosphate [RHEA:34475]
  2 (2E,6E,10E)-geranylgeranyl diphosphate => (1R,2R,3R)-prephytoene diphosphate + diphosphate [RHEA:22296]
  (1R,2R,3R)-prephytoene diphosphate => 15-cis-phytoene + diphosphate [RHEA:34479]
  Cofactors: Mg(2+)
  Function: Catalyzes the reaction from prephytoene diphosphate to phytoene.
  Function: Catalyzes the condensation of isopentenyl diphosphate (IPP) with allylic pyrophosphates generating different type of terpenoids.

Pathway: phytoene biosynthesis (carotenoid biosynthesis) in Streptomyces coelicolor (strain ATCC BAA-471 / A3(2) / M145).
